A KEGG ortholog group

Reactions catalysed:
* Insulin + 2 Glutathione <=> Reduced insulin + Glutathione disulfide (R02824)
* Protein dithiol + Glutathione disulfide <=> Protein disulfide + 2 Glutathione (R03915)

Pathways:
* Glutathione metabolism (map00480)
* Metabolic pathways (map01100)

Functional classification:
* KEGG Orthology (KO) > Brite Hierarchies > Protein families: genetic information processing > Membrane trafficking
* Enzymes > 1. Oxidoreductases > 1.8  Acting on a sulfur group of donors > 1.8.4  With a disulfide as acceptor > 1.8.4.2  this ortholog
* Membrane trafficking > Endoplasmic reticulum (ER) - Golgi transport > Forward pathways > PDI family proteins

Name of this ortholog: protein-disulfide reductase (glutathione)
KEGG ortholog K05360
Symbol: TXNDC12
EC: 1.8.4.2

Genes in model organisms:
* Homo sapiens (human): TXNDC12
* Mus musculus (house mouse): Txndc12
* Caenorhabditis elegans (nematode): txdc-12.1
* Rattus norvegicus (rat): Txndc12
* Danio rerio (zebrafish): txndc12

Cross-references:
* GO: 0019153

References:
* Alanen HI et al. Functional characterization of ERp18, a new endoplasmic reticulum-located thioredoxin superfamily member. J Biol Chem 278:28912-20 (2003) doi:10.1074/jbc.M304598200
